Redox homeostasis and oxidative stress dysregulation in periodontal and peri-implant tissues
Oxidative stress and antioxidant pathways in the pathogenesis of periodontitis and peri-implantitis: mechanistic insights and therapeutic potentials. Nada Tawfig Hashim, et al. Front Oral Health. 2026 Apr 29;7(NA). PMC13168080, F4

Redox homeostasis and oxidative stress dysregulation in periodontal and peri-implant tissues. Under physiological conditions, reactive oxygen species (ROS) are tightly regulated by endogenous antioxidant systems, including superoxide dismutase (SOD), catalase, glutathione peroxidase (GPx), glutathione, and exogenous antioxidants such as vitamins C and E. These systems maintain redox balance and support immune surveillance, tissue repair, and periodontal homeostasis through redox-sensitive signaling pathways. Loss of antioxidant control leads to excessive ROS accumulation, oxidative stress, and activation of destructive molecular pathways. In periodontitis and peri-implantitis, elevated ROS production promotes inflammatory cell activation, macrophage and neutrophil infiltration, fibroblast dysfunction, and progressive tissue destruction, contributing to periodontal breakdown and peri-implant tissue damage. This figure was created by the authors using FigureLab

Text mining of the figure suggests these Homo sapiens genes: COL6A1, COL6A2, COL6A3, COL6A5, COL6A6, COL7A1, COL8A1, COL8A2, COL9A1, COL9A2, COL9A3, COL10A1, COL11A1, COL11A2, COL12A1, COL13A1, COL14A1, COL15A1, COL16A1, COL17A1, COL18A1, COL19A1, COL20A1, COL21A1, COL22A1, COL23A1, COL24A1, COL25A1, COL26A1, COL27A1, COL28A1, COL1A1, COL1A2, COL4A1, COL4A2, COL4A3, COL4A4, COL4A5, COL4A6, COL5A1, COL5A2, COL5A3, DECR1, TXN, TXN2, GABPA, NFE2L2, SEMA6A
